Organism: Thermochaetoides thermophila DSM 1495
Core enzymes: T3PKS

Genes, in cluster order
- CtPKS (CTHT_0042420; XP_006694643.1): type III polyketide synthase CtPKS

References: PMID 29859598, doi:10.1016/j.enzmictec.2018.04.006

The cluster makes alkyl pyrones, resorcylic acids, and resorcinols (FunBGCs FBGC00506).